CCT6P1 (Homo sapiens): relations recorded in Comparative Toxicogenomics Database

CCT6P1 is affected by 2,2',4,4'-Tetrabromodiphenyl ether [PMID 19095052]; acrylamide [PMID 32763439]; aflatoxin B1 [PMID 27153756]; benzo[a]pyrene [PMID 26238291]; sodium arsenite [PMID 34032870]; sunitinib [PMID 31533062]; zoledronic acid [PMID 20977926].